Reaction: H(+) + NADPH + Palustradienal = NADP(+) + abieta-7,13-dien-18-ol
Mass and charge balanced.

The same reaction in each source database:
- ModelSEED: NADP + Abietol = NADPH + H+ + Palustradienal

Names: alcohol dehydrogenase [NAD(P)+]; ALCOHOL-DEHYDROGENASE-NADP+-RXN.c.metaexp.CPD-8691_CPD-8716_NADP_NADPH; alcohol dehydrogenase [NAD(P)]; alcohol:NAD(P)+ oxidoreductase; aldehyde reductase (NADPH/NADH); retinal reductase; alcohol dehydrogenase [NAD(P)(+)]
EC numbers: 1.1.1.71 (alcohol dehydrogenase [NAD(P)(+)])
Source identifiers: ModelSEED rxn36230
MetaNetX MNXR181556
